Relations of Homo sapiens ACKR1 in Comparative Toxicogenomics Database, through Pathway Commons
Pathway Commons computed the links between genes from records about chemicals. Many just mean that two genes share a chemical or a treatment in the cited papers.

ACKR1 has its expression controlled by NOG [PMID 27188386].
ACKR1 is affected by Arsenic Trioxide [PMID 20458559]; Resveratrol [PMID 23557933]; Vitamin E [PMID 19244175]; acrolein [PMID 32699268, 32845096]; alpha-pinene [PMID 32699268]; benzo[a]pyrene [PMID 27901495]; bis(2-ethylhexyl) phthalate [PMID 31163220]; cadmium dichloride [PMID 12160620]; cortisol [PMID 25763180]; dorsomorphin [PMID 27188386]; folic acid [PMID 21867686]; formaldehyde [PMID 23649840, 28937961]; ivermectin [PMID 32959892]; medroxyprogesterone acetate [PMID 20843944]; mifepristone [PMID 25763180]; ozone [PMID 32699268, 32845096]; rotenone [PMID 29955902]; sodium arsenite [PMID 12016162, 17879257, 29301061]; thapsigargin [PMID 22378314]; valproic acid [PMID 23527032]; volatile organic compound [PMID 32699268]; vorinostat [PMID 27188386].